TUM1 (SGD:S000005777)
Organism: Saccharomyces cerevisiae S288C
Type: Gene Ontology causal activity model

Annotated activities:
- TUM1 has 3-mercaptopyruvate sulfurtransferase activity [direct assay: PMID 36732619]
- TUM1 acts in tRNA wobble position uridine thiolation [mutant phenotype: PMID 19145231, PMID 19151091]
- TUM1 acts in hydrogen sulfide biosynthetic process [mutant phenotype: PMID 36732619]
- TUM1 acts in tRNA wobble uridine modification [mutant phenotype: PMID 18755837]
Other statements:
- TUM1 (located in cytoplasm) [high throughput direct assay: PMID 14562095]
- TUM1 (located in mitochondrion) [high throughput direct assay: PMID 24769239]